lycopadiene biosynthesis

Organisms with evidence: Botryococcus braunii
Source: PlantCyc 17.0

Steps:
1. 2 geranylgeranyl pyrophosphate => prephytoene pyrophosphate + pyrophosphate (EC 2.5.1.32; 2.5.1.32-RXN)
   enzyme: prephytoene synthase [Arabidopsis thaliana], encoded by PSY (AT5G17230); evidence: PMID 8016277, 9351247, 12805607. Note: Phytoene synthase (PSY) catalyzes the committed step to carotenoids. The enzyme converts all-trans-geranyl-geranyl diphosphate, produced by the upstream methylerythritol phosphate pathway and geranylgeranyl pyrophosphate synthase, to 15-cis-phytoene. A cDNA encoding phytoene synthase (PSY) was isolated from Arabidopsis thaliana based on the PSY1 cDNA of tomato. Phytoene synthase catalyzes the dimerization of two molecules of geranylgeranyl pyrophosphate to phytoene. The PSY gene was overexpressed in Arabidopsis seedlings resulting in a significant increase of one the phytoene successor intermediate β-carotene. It has been demonstrated in phytochrome mutants of Arabidopsis thaliana that the expression of PSY is under the control of phytochrome.
   enzyme: prephytoene diphosphate synthase [Zea mays], encoded by PSY1 (GRMZM2G300348); evidence: PMID 12354969, 8722797, 15793573. Note: The PSY1 gene of maize (originally named Y1 for the phenotype of yellow endosperm) was the first carotenoid biosynthetic gene isolated from a monocotyledonous plant, although its exact function was not known at the time. The gene was subsequently sequenced and found to encode phytoene synthase. The cDNA was later stably transformed, along with several homologous genes from other organisms, into inherently carotenogenic maize callus, and the performance of the various PSY genes was estimated in terms of both the absolute amounts of carotenoid produced and in the proportion of highly colored calli. The Maize gene was found to be the most efficacious, with a high carotenoid content, and was thus chosen to be used in the construction of an improved Golden Rice strain (β-carotene-producing rice).
   enzyme: prephytoene diphosphate synthase [Narcissus pseudonarcissus], encoded by PSY; located in thylakoid membrane; evidence: PMID 8953242, 8653112, 9288918, 10634784. Note: A cDNA encoding phytoene synthase was cloned from a Narcissus pseudonarcissus flower cDNA library, and the corresponding protein was overexpressed in insect cells using the baculovirus lipofection system. The protein contains an N-terminal transit peptide, and a version in which that sequence has been removed had a much higher activity than the full-length enzyme. The shortened form bound quantitatively to lipid bilayers, and required galactolipids for catalytic activity. Antibodies raised against the recombinant enzyme revealed the presence of two distinct forms of the protein in the cells - a membrane-bound active form and a soluble inactive form, present in the chromoplast stroma. The soluble form forms a protein complex that also conrtains a 70-kDa heat-shock-protein (Hsp70) protein. The soluble form can associate with protein-free liposomal membranes made from chromoplast lipids, and upon addition of FAD becomes active. Once activated, FAD is not required for continuing activity. In a different study the cDNA was cloned and used for in vitro transcription and translation. The recombinant protein was imported into isolated pea chloroplasts, resulting in its truncation by 3kD, and its localization was studied. It was shown that upon import the protein binds specifically to thylakoid membranes. It has been suggested that phytoene synthase form a complex with phytoene desaturase in the stroma prior to binding to the membranes. In a later study, the gene was cloned into rice, as part of engineering an β-carotene synthetic pathway into the rice endosperm (the resulting strain known as Golden Rice).
   enzyme: phytoene synthase [Chlamydomonas reinhardtii], encoded by g1866.t1
2. prephytoene pyrophosphate + NADPH + H+ => lycopaoctaene + NADP+ + pyrophosphate (RXN-19159)
   no enzyme is linked to this step in the database
3. lycopaoctaene + a reduced two electron carrier => (2E6E,10E,14E,18E,22E)-lycopahexaene + an oxidized electron carrier (RXN-19157)
   no enzyme is linked to this step in the database
4. (2E6E,10E,14E,18E,22E)-lycopahexaene + a reduced two electron carrier => (2E,6E,10E,14E,18E)-lycopapentaene + an oxidized electron carrier (RXN-19161)
   no enzyme is linked to this step in the database
5. (2E,6E,10E,14E,18E)-lycopapentaene + a reduced two electron carrier => (2E,10E,14E,18E)-lycopatetraene + an oxidized electron carrier (RXN-19162)
   no enzyme is linked to this step in the database
6. (2E,10E,14E,18E)-lycopatetraene + a reduced two electron carrier => (2E,14E,18E)-lycopatriene + an oxidized electron carrier (RXN-19163)
   no enzyme is linked to this step in the database
7. (2E,14E,18E)-lycopatriene + a reduced two electron carrier => (14E,18E)-lycopadiene + an oxidized electron carrier (RXN-19164)
   no enzyme is linked to this step in the database

Genes (3): PSY, PSY1, g1866.t1

Identifier: PWY-7943
Pathway class: Olefin Biosynthesis; Tetraterpenoid Biosynthesis
Expected taxonomic range: Botryococcaceae
References: PMID 27050299

Summary:
Botryococcus braunii, a colony-forming, fresh water green algae, is regarded as a potential source of biofuel because of its ability to produce large amounts of hydrocarbons. Depending on the strain and growth conditions, up to 75% of algal dry mass can be hydrocarbons. Different strains of Botryococcus braunii produce different hydrocarbons. Three races have been documented: Botryococcus braunii BOT88-2 (A race) produces odd numbered (C25 to C31) n-alkadienes and trienes. Botryococcus braunii BOT22 (B race) produces triterpenoid hydrocarbons known as botryococcenes (CnH2n–10, n = 30–37) of isoprenoid origin (see botryococcenes and methylated squalene biosynthesis), and the L race produces a single hydrocarboin - the C40 tetraterpene (14E,18E)-lycopadiene. The first committed step in (14E,18E)-lycopadiene biosynthesis is the condensation of two geranylgeranyl diphosphate molecules and the reduction of the product to lycopaoctaene, which is carried by the enzyme EC 2.5.1.ca, lycopaoctaene synthase. The reaction is analogous to that catalyzed by EC 2.5.1.21, squalene synthase from two molecules of (2E,6E)-farnesyl diphosphate [PMID 27050299]. Lycopaoctaene then undergos sequential reductions that eventually produce (14E,18E)-lycopadiene as the major product of the pathway. Even though the reductase enzyme(s) have not been identified yet, metabolite analysis of Botryococcus braunii race L has shown the presence of most expected intermediates, including (2E6E,10E,14E,18E,22E)-lycopahexaene, (2E,6E,10E,14E,18E)-lycopapentaene, (2E,10E,14E,18E)-lycopatetraene, and (2E,14E,18E)-lycopatriene [PMID 27050299]. (14E,18E)-lycopadiene biosynthesis activity was detected mainly in the microsomal fraction. This, combined with sequence analysis, suggests that lycopaoctaene synthase is localized to a membrane system, possibly the endoplasmic reticulum, as is the case for squalene synthase.
